Relations of Homo sapiens GNMT in Recon X, through Pathway Commons
The pairs below are inferred automatically from reactions and complexes. Any citations are for those, not for the pair itself.

GNMT catalyses a step that follows the step catalysed by ALDH1A3 [PMID 6884990, 10843803, 11810299, 12810727]; ALDH3A1 [PMID 6884990, 10843803, 11810299, 12810727]; ALDH3B1 [PMID 6884990, 10843803, 11810299, 12810727]; ALDH3B2 [PMID 6884990, 10843803, 11810299, 12810727]; ANPEP [PMID 10843803, 11810299, 12675513]; BAAT [PMID 10843803, 11810299, 11980911]; CNDP1 [PMID 4919261, 6993048, 10843803, 11810299, 12473676, 20178671]; CNDP2 [PMID 964683, 4074331, 4919261, 6993048, 10843803, 11810299 and 4 more]; CYP27A1 [PMID 2403362, 10843803, 11810299]; DPEP1 [PMID 964683, 4074331, 6293969, 10843803, 11810299]; ENPP1 [PMID 3741411, 6884990, 10843803, 10884298, 11810299, 12239217 and 2 more]; GAMT [PMID 2001229, 10843803, 11810299]; GATM [PMID 8547310, 10843803, 11810299]; HACD1 [PMID 8602861, 8661012, 10395894, 10721716, 10843803, 11810299 and 1 more]; HACD2 [PMID 8602861, 8661012, 10395894, 10721716, 10843803, 11810299 and 1 more]; LAP3 [PMID 10843803, 11810299, 12675513]; MAT1A [PMID 1711890, 2339986, 9175157, 10514445, 10644686, 10843803 and 3 more]; MAT2A [PMID 9175157, 10514445, 10644686, 10843803, 11810299, 12163696 and 1 more]; MAT2B [PMID 9175157, 10514445, 10644686, 10843803, 11810299, 12163696 and 1 more]; NUDT12 [PMID 3741411, 6884990, 10843803, 10884298, 11810299, 12239217 and 2 more]; PEPD [PMID 2317925, 10843803, 11810299, 14580160, 15552267, 18340504]; SHMT1 [PMID 627563, 3110140, 6795186, 8505317, 8611185, 9038835 and 5 more]; SLC36A1 [PMID 10843803, 11390972, 11810299, 11959859, 12809675]; SLC38A1 [PMID 10747860, 10843803, 10891391, 10930503, 11325958, 11342143 and 2 more]; SLC38A2 [PMID 10747860, 10843803, 10891391, 10930503, 11325958, 11342143 and 2 more].
GNMT catalyses a step that follows the step catalysed by SLC38A4 [PMID 10747860, 10843803, 10891391, 10930503, 11325958, 11342143 and 2 more]; SLC38A5 [PMID 10843803, 11810299, 12845534, 18195088]; SLC3A2 [PMID 10734121, 10843803, 10863037, 11810299, 14770310]; SLC6A14 [PMID 10747860, 10843803, 10891391, 10930503, 11325958, 11342143 and 2 more]; SLC6A5 [PMID 8183239, 9845349, 10843803, 11810299, 12719981, 15340920 and 1 more]; SLC7A10 [PMID 10734121, 10843803, 10863037, 11810299, 14770310]; SLC7A5 [PMID 10843803, 11810299, 14770309, 14770310]; SLC7A6 [PMID 10843803, 11810299, 14770309, 14770310]; SLC7A8 [PMID 10734121, 10843803, 10863037, 11810299, 14770310]; TPP1 [PMID 3293467, 4778946, 6746633, 7171621, 10843803, 11810299].
GNMT catalyses a step that precedes the step catalysed by AHCY [PMID 1711890, 2596825, 7305945, 9586999, 10843803, 11810299 and 4 more]; CYP27A1 [PMID 2403362, 10843803, 11810299]; GAMT [PMID 2001229, 10843803, 11810299]; TPP1 [PMID 3293467, 4778946, 6746633, 7171621, 10843803, 11810299].
GNMT controls consumption of S-adenosyl-L-methionine [PMID 10843803, 11810299]; glycine [PMID 10843803, 11810299].
GNMT controls production of S-adenosyl-L-homocysteine [PMID 10843803, 11810299]; sarcosine [PMID 10843803, 11810299].